Regulon: SdhR regulon
Organism: Burkholderia mallei ATCC 23344
Source: RegPrecise 3
Regulator type: Transcription factor
Size: 9 genes in 3 operons
Method: comparative genomics reconstruction; positions are relative to the first gene's start codon
Biological process: Tricarboxylic acid cycle
Regulator family: GntR/Others
Regulator locus tag: BMAA1750
Regulog: SdhR - Burkholderia

Regulated operons:
Operon icd
  Site: TCTTTTGTCTTATATAAGACTTGCGC at -175 (score 6.3)
  icd (BMA0486): Isocitrate dehydrogenase [NADP] (EC 1.1.1.42)
Operon sdhR-sdhC-sdhD-sdhA-sdhB-COG2938-gltA
  Site: TCTTATGTCTTATATAAGACAGATGT at 119 (score 7.5)
  sdhR (BMAA1750): Transcriptional regulator of TCA cycle, GntR family
  sdhC (BMAA1749): Succinate dehydrogenase cytochrome b-556 subunit
  sdhD (BMAA1748): Succinate dehydrogenase hydrophobic membrane anchor protein
  sdhA (BMAA1747): Succinate dehydrogenase flavoprotein subunit (EC 1.3.99.1)
  sdhB (BMAA1746): Succinate dehydrogenase iron-sulfur protein (EC 1.3.99.1)
  COG2938 (BMAA1745): succinate dehydrogenase iron-sulfur subunit
  gltA (BMAA1744): Citrate synthase (si) (EC 2.3.3.1)
Operon mdh
  Site: ACATCTGTCTTATATAAGACATAAGA at -245 (score 7.5)
  mdh (BMAA1751): Malate dehydrogenase (EC 1.1.1.37)
